Relations of Homo sapiens P2RY8 in Comparative Toxicogenomics Database, through Pathway Commons

P2RY8 is affected by aflatoxin B1 [PMID 21641981]; benzene [PMID 19162166]; benzo[a]pyrene [PMID 20064835]; caffeine [PMID 35688186]; cisplatin [PMID 27594783]; ethylparaben [PMID 37690743]; leflunomide [PMID 28988120]; methyl methanesulfonate [PMID 23649840]; nickel atom [PMID 25583101]; perfluorohexanesulfonic acid [PMID 25812627]; perfluorononanoic acid [PMID 25812627]; perfluorooctane-1-sulfonic acid [PMID 25812627]; perfluorooctanoic acid [PMID 25812627]; urethane [PMID 28818685]; valproic acid [PMID 29154799].